Smpd2 (MGI:MGI:1278330)
Organism: Mus musculus
Type: Gene Ontology causal activity model

Annotated activities:
- Smpd2 acts causally upstream of or within sphingomyelin catabolic process [PMID 23973266]
- Smpd2 acts causally upstream of or within positive regulation of apoptotic process [GO_REF:0000008]
- Smpd2 has sphingomyelin phosphodiesterase activity [PMID 15764706]